TMEM117 (Homo sapiens): relations recorded in Comparative Toxicogenomics Database
This database curates links between chemicals and genes. Its gene-to-gene pairs are inferred by rule, often only because both genes are linked to the same chemical, so the cited papers may not show a direct effect.

TMEM117 has its expression controlled by NOG [PMID 27188386].
TMEM117 has its state changed by CXCL8 [PMID 25435355, 28238931]; HSPA1A [PMID 25435355, 31730894].
TMEM117 is affected by (-)-epigallocatechin 3-gallate [PMID 22079256]; 17beta-estradiol [PMID 31614463]; 3,4-dichloroaniline [PMID 24172598]; 4,4'-sulfonyldiphenol [PMID 31601247]; Aflatoxin B2 alpha [PMID 30157460]; BKM120 [PMID 36139627]; Copper [PMID 20971185]; N(alpha)-methyl-L-tryptophan [PMID 31054353]; O-methyleugenol [PMID 32234424]; Zinc deficiency [PMID 18593933]; aflatoxin B1 [PMID 20106945, 21632981, 21641981, 22100608, 27153756, 30157460]; all-trans-retinoic acid [PMID 21934132, 23724009, 33167477]; aristolochic acid A [PMID 33212167]; benzo[a]pyrene [PMID 20064835, 20106945, 21632981, 21714911, 22316170, 25435355 and 3 more]; benzo[a]pyrene diol epoxide I [PMID 19150397, 26238291]; bis(2-ethylhexyl) phthalate [PMID 31163220]; butanal [PMID 26079696]; calcitriol [PMID 16002434]; cisplatin [PMID 27392435]; copper(II) sulfate [PMID 19549813]; cyclosporin A [PMID 25562108]; dicrotophos [PMID 28302478]; diuron [PMID 24172598]; dorsomorphin [PMID 27188386]; nickel sulfate [PMID 22714537].
TMEM117 is affected by paracetamol [PMID 26690555]; perfluorohexanesulfonic acid [PMID 25812627]; perfluorooctane-1-sulfonic acid [PMID 25812627]; phenylmercury acetate [PMID 26272509, 27188386]; potassium chromate [PMID 22079256]; quercetin [PMID 21632981]; silicon dioxide [PMID 25895662]; sodium arsenite [PMID 22714537, 37682722]; sotorasib [PMID 36139627]; sunitinib [PMID 31533062]; trametinib [PMID 36139627]; trichostatin A [PMID 24935251]; urethane [PMID 28818685]; valproic acid [PMID 23179753, 24383497, 26272509, 27188386].